Mex3b (MGI:MGI:1918252)
Organism: Mus musculus
Type: Gene Ontology causal activity model

Annotated activities:
- Mex3b has GTPase activating protein binding; input Rap1gap [physical interaction: PMID 24803656]
- Mex3b acts causally upstream of or within positive regulation of cell-cell adhesion [mutant phenotype: PMID 24803656]
- Mex3b acts causally upstream of or within positive regulation of phagocytosis [mutant phenotype: PMID 24803656]
- Mex3b acts causally upstream of or within positive regulation of phagocytosis (occurs in macrophage) [mutant phenotype: PMID 24803656]
- Mex3b acts causally upstream of or within positive regulation of cell-cell adhesion (occurs in Sertoli cell) [mutant phenotype: PMID 24803656]
- Mex3b acts causally upstream of or within positive regulation of GTPase activity (occurs in Sertoli cell) [genetic interaction: PMID 24803656]
- Mex3b acts causally upstream of or within protein localization to cell cortex (occurs in Sertoli cell; primary input Rap1gap) [mutant phenotype: PMID 24803656]
- Mex3b acts causally upstream of or within positive regulation of phagocytosis (occurs in Sertoli cell) [mutant phenotype: PMID 24803656]